Reaction: tetrahydrocurcumin + NADP(+) = dihydrocurcumin + H(+) + NADPH
Mass and charge balanced.
Compounds:
- tetrahydrocurcumin (MNXM1094284; chebi:67263), C21H24O6, charge 0, SMILES COC1=C(O)C=CC(CCC(=O)CC(=O)CCC2=CC(OC)=C(O)C=C2)=C1
- NADP(+) (MNXM5; chebi:58349), C21H25N7O17P3, charge -3, SMILES NC(=O)C1=CC=C[N+]([C@@H]2O[C@H](COP(=O)([O-])OP(=O)([O-])OC[C@H]3O[C@@H](N4C=NC5=C4N=CN=C5N)[C@H](OP(=O)([O-])[O-])[C@@H]3O)[C@@H](O)[C@H]2O)=C1
- dihydrocurcumin (MNXM1371000; chebi:67262), C21H22O6, charge 0, SMILES COC1=C(O)C=CC(/C=C/C(=O)CC(=O)CCC2=CC(OC)=C(O)C=C2)=C1
- H(+) (MNXM1; mnx:PROTON), H, charge 1, SMILES [H+]
- NADPH (MNXM738702; chebi:57783), C21H26N7O17P3, charge -4, SMILES NC(=O)C1=CN([C@@H]2O[C@H](COP(=O)([O-])OP(=O)([O-])OC[C@H]3O[C@@H](N4C=NC5=C4N=CN=C5N)[C@H](OP(=O)([O-])[O-])[C@@H]3O)[C@@H](O)[C@H]2O)C=CC1

The same reaction in each source database:
- Rhea: tetrahydrocurcumin + NADP(+) = dihydrocurcumin + NADPH + H(+)
- ModelSEED: NADPH + H+ + dihydrocurcumin = NADP + tetrahydrocurcumin

Names: NADPH-dependent dihydrocurcumin reductase; RXN0-6677.c; curcumin reductase
EC numbers: 1.3.1.n3 (curcumin reductase)
Source identifiers: Rhea 34811, ModelSEED rxn26441
MetaNetX MNXR197219
